MNXR171111: reaction in the MetaNetX namespace

Reaction: (E,E)-2,4-hexadien-1-ol (MNXM165627) + NADP(+) (MNXM5) = H(+) (MNXM1) + (E,E)-2,4-hexadienal (MNXM734543) + NADPH (MNXM738702)
Mass and charge balanced.

The same reaction in each source database:
- Rhea 58428: (E,E)-2,4-hexadien-1-ol + NADP(+) = (E,E)-2,4-hexadienal + NADPH + H(+)
